# PI4KA
Organism: Homo sapiens

Complexes listed under this subunit:
- PI4KA x2, TTC7B x2, HYCC1 x2 [PDB; PDB:6bq1]
- PI4KA x2, EFR3A x2, TTC7B x2, HYCC1 x2 [PDB; PDB:9bax]
- HT_DM_Cluster448: TOP3B, PI4KA, TDRD3 [Compleat; PMID 22036573]